Pathway: riboflavin biosynthesis
Organism: Methanocaldococcus jannaschii (strain ATCC 43067 / DSM 2661 / JAL-1 / JCM 10045 / NBRC 100440) (Methanococcus jannaschii)

Class: Cofactor biosynthesis

Member: 2-amino-5-formylamino-6-ribosylaminopyrimidin-4(3H)-one 5'-monophosphate deformylase, gene arfB (MJ0116), UniProt Q57580, EC 3.5.1.102
  2-amino-5-formylamino-6-(5-phospho-D-ribosylamino)pyrimidin-4(3H)-one + H2O = 2,5-diamino-6-(1-D-ribosylamino)pyrimidin-4(3H)-one 5'-phosphate + formate + H(+) [RHEA:27282] PMID:19309161
  Cofactors: Fe(2+), Zn(2+)
  Evidence for the pathway: experimental (PMID:19309161)
Member: 2,5-diamino-6-ribosylamino-4(3H)-pyrimidinone 5'-phosphate reductase, gene arfC (MJ0671), UniProt Q58085, EC 1.1.1.302
  2,5-diamino-6-(1-D-ribitylamino)pyrimidin-4(3H)-one 5'-phosphate + NADP(+) = 2,5-diamino-6-(1-D-ribosylamino)pyrimidin-4(3H)-one 5'-phosphate + NADPH + H(+) [RHEA:27278] PMID:11889103, PMID:16730025, PMID:18671734
  2,5-diamino-6-(1-D-ribitylamino)pyrimidin-4(3H)-one 5'-phosphate + NAD(+) = 2,5-diamino-6-(1-D-ribosylamino)pyrimidin-4(3H)-one 5'-phosphate + NADH + H(+) [RHEA:27274] PMID:11889103, PMID:16730025, PMID:18671734
  Function: Catalyzes an early step in riboflavin biosynthesis, the NAD(P)H-dependent reduction of the ribose side chain of 2,5-diamino-6-ribosylamino-4(3H)-pyrimidinone 5'-phosphate, yielding 2,5-diamino-6-ribitylamino-4(3H)-pyrimidinone 5'-phosphate. The beta anomer is the authentic substrate, and the alpha anomer can serve as substrate subsequent to spontaneous anomerization. NADPH and NADH function equally well as the reductants. Does not catalyze the reduction of 5-amino-6-(5-phospho-D-ribosylamino)uracil to 5-amino-6-(5-phospho-D-ribitylamino)uracil.

Sub-pathway: 2-hydroxy-3-oxobutyl phosphate from D-ribulose 5-phosphate
Step 1 of 1: 3,4-dihydroxy-2-butanone 4-phosphate synthase, gene ribB (MJ0055), UniProt Q60364, EC 4.1.99.12
  D-ribulose 5-phosphate => (2S)-2-hydroxy-3-oxobutyl phosphate + formate + H(+) [RHEA:18457] PMID:12200440
  Cofactors: Mg(2+), Mn(2+)
  Function: Catalyzes the conversion of D-ribulose 5-phosphate to formate and 3,4-dihydroxy-2-butanone 4-phosphate.
  Evidence for the pathway: curator inference (PMID:12200440)

Sub-pathway: riboflavin from 2-hydroxy-3-oxobutyl phosphate and 5-amino-6-(D-ribitylamino)uracil
Step 1 of 2: 6,7-dimethyl-8-ribityllumazine synthase, gene ribH (MJ0303), UniProt Q57751, EC 2.5.1.78
  (2S)-2-hydroxy-3-oxobutyl phosphate + 5-amino-6-(D-ribitylamino)uracil = 6,7-dimethyl-8-(1-D-ribityl)lumazine + phosphate + 2 H2O + H(+) [RHEA:26152] PMID:12603336
  Function: Catalyzes the formation of 6,7-dimethyl-8-ribityllumazine by condensation of 5-amino-6-(D-ribitylamino)uracil with 3,4-dihydroxy-2-butanone 4-phosphate. This is the penultimate step in the biosynthesis of riboflavin.
  Evidence for the pathway: experimental (PMID:12603336)
Step 2 of 2: Riboflavin synthase, gene ribC (MJ1184), UniProt Q58584, EC 2.5.1.9
  2 6,7-dimethyl-8-(1-D-ribityl)lumazine + H(+) = 5-amino-6-(D-ribitylamino)uracil + riboflavin [RHEA:20772]
